Organism: Xanthomonas campestris pv. campestris (strain ATCC 33913 / DSM 3586 / NCPPB 528 / LMG 568 / P 25)

Sub-pathway: heme O from protoheme
Step 1 of 1: Protoheme IX farnesyltransferase, gene cyoE (XCC3824), UniProt Q8P487, EC 2.5.1.141
  heme b + (2E,6E)-farnesyl diphosphate + H2O = Fe(II)-heme o + diphosphate [RHEA:28070]
  Location: Cell inner membrane; Multi-pass membrane protein
  Function: Converts heme B (protoheme IX) to heme O by substitution of the vinyl group on carbon 2 of heme B porphyrin ring with a hydroxyethyl farnesyl side group.
  Evidence for the pathway: by sequence model

Pathway: heme O biosynthesis (porphyrin-containing compound metabolism) in Xanthomonas campestris pv. campestris (strain ATCC 33913 / DSM 3586 / NCPPB 528 / LMG 568 / P 25).
